Microtubules;Nucleoplasm
Organism: Homo sapiens
Source: HPA subcellular, main location

Members (12):
1. AKT1, DST, FAM91A1, HOXC8, MAPK3, PPDPF, PRR23A, PRR23B, PRR23C, RAPGEFL1, RPUSD2, SNX10